The pathway of threonine biosynthesis has been shown to be similar in all micro-organisms ( see Diagram). However, the organization of the genes for threonine biosynthesis enzymes is different in different micro-organisms.
In enterobacteria and in plants aspartate kinase (ASK) and homoserine dehydrogenase (HDH) activities are present in the same polypeptide, ThrA. The thrA gene is organized in an operon along with the genes for homoserine kinase (HK; thrB) and HDH (thrC), and the gene for aspartate semialdehyde dehydrogenase (asd) is not linked to them.
A different type of thr gene organization is found in Gram-positive bacteria. In L. lactis, Brevibacterium lactofermentum and Corynebacterium glutamicum the hom and thrB genes are linked and thrC is located elsewhere in the chromosome.
In Bacillus spp. hom-thrC-thrB are clustered together.
In some Gram-positive bacteria studied so far (Mycobacterium spp., Corynebacterium spp.) the genes for ASK (ask) and aspartate semialdehyde dehydrogenase (ASD) are organized in an operon; in others, and in all Gram-negative bacteria studied so far, these genes are not linked.
The third type of threonine biosynthesis gene organization is found in Gram-negative bacteria other than enterobacteria. In these hom and thrC are clustered together and thrB is located elsewhere in the chromosome.

================Functional variants:=========

1.0 – complete pathway of threonine biosynthesis (thrA-asd-hom-thrC-thrB genes);
1.1 - complete pathway of threonine biosynthesis + Aspartate aminotransferase;
1.x - incomplete pathway of threonine biosynthesis;

Literature:
Organization of threonine biosynthesis genes from the obligate methylotroph Methylobacillus flagellatus. Marchenko GN Microbiology (Reading, England) 1999 Nov, PMID 10589737

These are the curators' notes on the SEED subsystem Threonine and Homoserine Biosynthesis.